Reaction: ATP + NAD+ + FAD + 3-(2-Hydroxyphenyl)propanoate + Coenzyme A <-> NADH + Diphosphate + AMP + H+ + Acetyl-CoA + Salicylate + FADH2 (SABIO-RK)
Pathways: Microbial metabolism in diverse environments; Polycyclic aromatic hydrocarbon degradation
KEGG Reaction: R05537